Solute carrier family 22 member 3 (gene SLC22A3, UniProt O75751, HMDBP04309, locus 6q25.3); also called EMT, Extraneuronal monoamine transporter, Organic cation transporter 3

Organism: Homo sapiens
Type: transporter
Location: Membrane; Multi-pass membrane protein
General function: Involved in transmembrane transport
Specific function: Mediates potential-dependent transport of a variety of organic cations. May play a significant role in the disposition of cationic neurotoxins and neurotransmitters in the brain
Domains: MFS_1 (PF07690)

Pathways
Lamivudine Metabolism Pathway (SMP00649)

Associated metabolites
Amphetamine (PMID 9830022); Nicotine (PMID 9632645); Norepinephrine (PMID 9830022, 10196521); Progesterone (PMID 12110607, 9830022); Prazosin (PMID 12110607); Cimetidine (PMID 10196521, 10966924, 9632645, 10385678); Oxaliplatin (PMID 18710896); Guanidine (PMID 10966924, 9632645); Vincristine (PMID 19190342); Testosterone (PMID 19536068); Adefovir Dipivoxil (PMID 10196521); Irinotecan (PMID 19190342); Estradiol (PMID 12110607, 9830022); Phenoxybenzamine (PMID 12110607); Dopamine (PMID 9830022); Procainamide (PMID 10966924); Melphalan (PMID 19190342); Desipramine (PMID 10966924, 9632645, 9830022); Colchicine (PMID 10196521); Methamphetamine (PMID 9830022); Propylhexedrine (PMID 9830022)

Gene Ontology
Component: membrane; membrane part; intrinsic to membrane; integral to membrane; cell part
Function: transmembrane transporter activity; substrate-specific transmembrane transporter activity; ion transmembrane transporter activity; transporter activity
Process: ion transport; transport; transmembrane transport; establishment of localization

References
PMID 10196521, PMID 9933568, PMID 10966924